# C1x-C1y:*-C1a:C1y+C1y-C1y+C1y
KEGG reaction class RC01867 (atom-type changes at the reaction centre, the different atoms and the matched atoms)

Substrate-product pairs
* Lathosterol / Methostenol

Reactions
* Lathosterol + CO2 + 4 H2O + 3 NADP+ <=> Methostenol + 3 Oxygen + 3 NADPH + 3 H+ (R04328)
